Ambenonium Chloride
organism not stated, Comparative Toxicogenomics Database, MeSH D000549

Ambenonium Chloride results in increased secretion of protein:
- INS (PMID 3912090)
